Reaction: N-acetyl-alpha-neuraminosyl-(2->3)-beta-D-galactosyl-(1->4)-D-glucose + 3-O-beta-D-Galactopyranosyl-D-arabinitol = Sialyl-3-O-beta-D-galactopyranosyl-D-arabinitol + beta-lactose
Not balanced or not checked.
Compounds:
- N-acetyl-alpha-neuraminosyl-(2->3)-beta-D-galactosyl-(1->4)-D-glucose (MNXM1135181; chebi:156068), C23H38NO19, charge -1, SMILES CC(=O)N[C@H]1[C@H]([C@H](O)[C@H](O)CO)O[C@@](O[C@H]2[C@@H](O)[C@@H](CO)O[C@@H](O[C@H]3[C@H](O)[C@@H](O)C(O)O[C@@H]3CO)[C@@H]2O)(C(=O)[O-])C[C@@H]1O
- 3-O-beta-D-Galactopyranosyl-D-arabinitol (MNXM166223; sabiorkM:28302)
- Sialyl-3-O-beta-D-galactopyranosyl-D-arabinitol (MNXM169106; sabiorkM:28301)
- beta-lactose (MNXM734837; chebi:36218), C12H22O11, charge 0, SMILES OC[C@H]1O[C@@H](O[C@H]2[C@H](O)[C@@H](O)[C@H](O)O[C@@H]2CO)[C@H](O)[C@@H](O)[C@H]1O

The same reaction in each source database:
- SABIO-RK: 3'-Sialyllactose + 3-O-beta-D-Galactopyranosyl-D-arabinitol = Lactose + Sialyl-3-O-beta-D-galactopyranosyl-D-arabinitol

Names: exo-alpha-sialidase
EC numbers: 3.2.1.18 (exo-alpha-sialidase)
Source identifiers: SABIO-RK 13033
MetaNetX MNXR131697
